Isoflavones
organism not stated, Comparative Toxicogenomics Database, MeSH D007529

Isoflavones analog results in decreased activity of protein:
- IL5 (PMID 12767605)
